Organism: Escherichia coli 55989
EC: 4.2.1.17; 5.1.2.3; 5.3.3.8; 1.1.1.35

Reactions catalysed:
a cis-3-enoyl-CoA  => a trans-2-enoyl-CoA 
3-Hydroxybutyryl-CoA => Crotonoyl-CoA
3-Hydroxydecanoyl-CoA => (2E)-Decenoyl-CoA
(2E)-Hexenoyl-CoA <= 3-Hydroxyhexanoyl-CoA
Lauroyl-CoA => (2E)-Dodecenoyl-CoA
3-Hydroxytetradecanoyl-CoA => (2E)-Tetradecenoyl-CoA
3-Hydroxyoctanoyl-CoA => (2E)-Octenoyl-CoA
3-Hydroxyhexadecanoyl-CoA => (2E)-Hexadecenoyl-CoA
3-Hydroxyoctadecanoyl-CoA => (2E)-Octadecenoyl-CoA
2-trans,5-cis-tetradecadienoyl-CoA <=> 3,5-Tetradecadienoyl-CoA
2-trans,5-cis-tetradecadienoyl-CoA + Water => 3-hydroxy-5-cis-tetradecenoyl-CoA
3-Hydroxydodecanoyl-CoA => (2E)-Dodecenoyl-CoA
(3S)-3-hydroxyacyl-CoA  => a trans-2-enoyl-CoA 
3-Hydroxyhexanoyl-CoA => (2E)-Hexenoyl-CoA
3-hydroxyoctadecanoyl-CoA => (2E)-Octadecenoyl-CoA

Function:
Involved in the aerobic and anaerobic degradation of long-chain fatty acids via beta-oxidation cycle. Catalyzes the formation of 3-oxoacyl-CoA from enoyl-CoA via L-3-hydroxyacyl-CoA. It can also use D-3-hydroxyacyl-CoA and cis-3-enoyl-CoA as substrate.

Enzyme or complex: fatty acid oxidation complex, α component (Fatty acid oxidation complex subunit alpha, fadB, UniProt B7L9A7)